A pathway in Saccharomyces cerevisiae.

Steps of the pathway (the order is not curated; it follows the arrows of the diagram):
1. ORC3L leads to ORC2:ORC3L complex (promoted by ORC2)
2. ORC2:ORC3L complex leads to ORC2:ORC3L:ORC5L complex (promoted by ORC5L)
3. ORC2:ORC3L:ORC5L complex leads to ORC2:ORC3L:ORC5L:ORC4L complex (promoted by ORC4L)
4. ORC2:ORC3L:ORC5L:ORC4L complex leads to ORC2:ORC3L:ORC5L:ORC4L:ORC1L complex (promoted by ORC1L)
5. ORC2:ORC3L:ORC5L:ORC4L:ORC1L complex leads to ORC2:ORC3L:ORC5L:ORC4L:ORC1L:ORC6L complex (promoted by ORC6L)
6. ORC2:ORC3L:ORC5L:ORC4L:ORC1L:ORC6L complex leads to ORC2:ORC3L:ORC5L:ORC4L:ORC1L:ORC6L:CDC6 complex (promoted by CDC6)
7. ORC2:ORC3L:ORC5L:ORC4L:ORC1L:ORC6L:CDC6 complex leads to ORC2:ORC3L:ORC5L:ORC4L:ORC1L:ORC6L:CDC6:CDT1 complex (promoted by CDT1 (TAH11))
8. ORC2:ORC3L:ORC5L:ORC4L:ORC1L:ORC6L:CDC6:CDT1 complex leads to MCM3:MCM2:CDC54 (MCM4):CDC46 (MCM5):MCM6:CDC47 (MCM7):ORC2:ORC3L:ORC5L:ORC4L:ORC1L:ORC6L:CDC6:CDT1 complex (promoted by (CDC46 (MCM5), MCM2, CDC47 (MCM7), CDC54 (MCM4), MCM3, MCM6))
9. MCM3:MCM2:CDC54 (MCM4):CDC46 (MCM5):MCM6:CDC47 (MCM7):ORC2:ORC3L:ORC5L:ORC4L:ORC1L:ORC6L:CDC6:CDT1 complex leads to MCM10:MCM3:MCM2:CDC54 (MCM4):CDC46 (MCM5):MCM6:CDC47 (MCM7):ORC2:ORC3L:ORC5L:ORC4L:ORC1L:ORC6L:CDC6:CDT1 complex (promoted by MCM10)
10. (GMNN, CDT1) leads to RPL40A:UBI4:GMNN complex + CDT1 (TAH11)
11. MCM10:MCM3:MCM2:CDC54 (MCM4):CDC46 (MCM5):MCM6:CDC47 (MCM7):ORC2:ORC3L:ORC5L:ORC4L:ORC1L:ORC6L:CDC6:CDT1 complex leads to MCM10:MCM3 {P}:MCM2 {P}:CDC54 (MCM4) {P}:CDC46 (MCM5) {P}:MCM6 {P}:CDC47 (MCM7) {P}:ORC2:ORC3L:ORC5L:ORC4L:ORC1L:ORC6L:CDC6:CDT1 complex + CDT1 (promoted by (ASK, CDC7, CDK2))
12. MCM10:MCM3 {P}:MCM2 {P}:CDC54 (MCM4) {P}:CDC46 (MCM5) {P}:MCM6 {P}:CDC47 (MCM7) {P}:ORC2:ORC3L:ORC5L:ORC4L:ORC1L:ORC6L:CDC6:CDT1 complex leads to DNA polymerase alpha: primase: origin complex (promoted by (RFA2, RFA1, RPA4, RPA3), CDC45, (PRI2, PRI1) (itself with (POL12, POL1)), (DPB2, POL2))
13. DNA polymerase alpha: primase: origin complex + UTP; CTP (ATP, GTP) leads to RNA Primer
14. RNA Primer + dUTP (dGTP, dATP, dCTP) leads to RNA primer-DNA primer
15. CDC6 {P} leads to CDC6 {Ub} (promoted by Ubiquitin)
16. CDC6 {Ub} leads to Degraded by proteasome in cytosol
17. Pre-replicative complex + ATP leads to Mcm 4,6,7 trimer forms and associates with the replication fork + ORC1L {P} + ADP + CDC6 {P}
18. ORC1L {P} leads to ORC1L {Ub} (promoted by Ubiquitin)
19. ORC1L {Ub} leads to Degraded by proteasome in cytosol
20. RNA primer-DNA primer leads to RFC Heteropentamer:RNA primer-DNA primer + p180; p49; p70; p58 (promoted by (RFC2, RFC5, RFC1, RFC4, RFC3))
21. RFC Heteropentamer:RNA primer-DNA primer + ATP leads to RFC Heteropentamer:RNA primer-DNA primer: PCNA homotrimer (promoted by POL30)
22. RFC Heteropentamer:RNA primer-DNA primer: PCNA homotrimer leads to RNA primer-DNA primer:origin duplex:PCNA + RFC36; RFC37; RFC140; RFC38; RFC40
23. RNA primer-DNA primer:origin duplex:PCNA leads to Processive complex (promoted by (POLD3, POLD4, HYS2 (POL31), CDC2 (POL3)))

Gene products (30): MCM5, RFC2, PRI2, RFA2, POL12, RFC5, POL30, MCM2, MCM7, DPB2, MCM4, TAH11, RFC1, RFA1, CDC6, CDC7, RFC4, RPL40A, MCM3, MCM10, PRI1, UBI4, POL2, POL31, CDC45, POL1, RFC3, POL3, MCM6, ORC2

Small molecules: ATP (CAS 1927-31-7), dGTP (CAS 2564-35-4), dATP (CAS 1927-31-7), ADP (CAS 58-64-0), GTP (CAS 2564-35-4), dCTP (CAS 2056-98-6)

Pathway name: DNA replication
Organism: Saccharomyces cerevisiae. WikiPathways WP13.
Classified as: DNA replication pathway

DNA replication, the basis for biological inheritance, is a fundamental process occurring in all living organisms to copy their DNA. This process is "replication" in that each strand of the original double-stranded DNA molecule serves as template for the reproduction of the complementary strand. Hence, following DNA replication, two identical DNA molecules have been produced from a single double-stranded DNA molecule. Cellular proofreading and error-checking mechanisms ensure near perfect fidelity for DNA replication.

Source: wikipedia:DNA_replication
Based on [www.genomeknowledge.org](www.genomeknowledge.org)

Diagram labels: 1. Assembly of the pre-replicative complex; Origin; 2. Activation of the pre-replicative complex; Pre-replicative complex; Phosphorylation of MCM2-7; DNA Polymerase A; Primase; 3. DNA replication initiation; 4. Switching of origins to post-replicative state; 5. Leading/lagging strand synthesis
References:
- Kelly TJ et al. (2000) Regulation of chromosome replication. Annu Rev Biochem. PMID 10966477
- Marahrens Y et al. (1992) A yeast chromosomal origin of DNA replication defined by multiple functional elements. Science. PMID 1536007
- Bell SP et al. (2002) DNA replication in eukaryotic cells. Annu Rev Biochem. PMID 12045100